SAMHD1
Organism: Homo sapiens
Identifier: Q9Y3Z3
Protein name: Deoxynucleoside triphosphate triphosphohydrolase SAMHD1

Regulation collected from pathway and interaction resources:
- CDK1 (Cyclin-dependent kinase 1) inhibits SAMHD1 [HPRD, PhosphoSite, REACH, RLIMS-P, SIGNOR, Sparser, iPTMnet, phosphoELM; PMID 23602554, 24586870, 24623419, 26667483, 27815502, 28122869, 32209571, 32375558, 34238351]
- CDK2 (Cyclin-dependent kinase 2) acts on SAMHD1 [HPRD, PhosphoSite, REACH, RLIMS-P, Sparser, iPTMnet, phosphoELM; PMID 24623419, 26667483, 27815502, 29698322, 30039733, 34238351]
- Signalling regulators without a cited paper, each activates SAMHD1: TNF [Wang]
- FOXP3 (Forkhead box protein P3) regulates transcription of SAMHD1 [HTRIdb; PMID 20554955]
- Phosphorylation at Ser278 by MAP3K13 [PhosphoSite]
- Phosphorylation at Thr592 by CDK1 [HPRD, PhosphoSite, REACH, RLIMS-P, SIGNOR, Sparser, phosphoELM; PMID 23602554, 24586870, 24623419, 26667483, 27815502, 28122869, 32209571, 32375558, 34238351]; CDK2 [HPRD, PhosphoSite, REACH, RLIMS-P, Sparser, phosphoELM; PMID 24623419, 26667483, 27815502, 29698322, 30039733, 34238351]; MAP3K13 [PhosphoSite]
- Binding partners, no direction known: DCAF1 [HINT, Lit-BM-17; PMID 23677995, 24336198, 22362772]; SAMHD1 [DIP, HINT, InnateDB, IntAct; PMID 22056990, 24141705, 24217394, 25267621, 25288794, 25423367, 25760601, 26294762, 26431200, 30305425, 31375673, 32576829, 33531504, 33988981, 34492268, 34641952, 35801923, 37233733, 37930833, 38710701, 24753578]

Intercellular roles and location: intracellular